# MarR - Enterobacteriales

Organism: Enterobacteriales
Source: RegPrecise 3
Regulator type: Transcription factor
Regulation mode: repressor
Genomes: Salmonella typhimurium LT2 (3 genes); Klebsiella pneumoniae subsp. pneumoniae MGH 78578 (3 genes); Citrobacter koseri ATCC BAA-895 (3 genes); Enterobacter sp. 638 (3 genes); Escherichia coli str. K-12 substr. MG1655 (3 genes)
Most common sites: TATACTTGCCTGGGCAATAGTA, ATTACTTGCCGGGGCAACCATT, TATGATTGCCTGGGCAATAGTA, ATTACTTGCCTGGGCAACCATT, TATATTTGCCTGGGCAATAGTA, ACTACTTGCCGGGGCAACCATT

Regulated gene orthologs, most conserved first:
- marR (DNA-binding transcriptional repressor MarR): 5 of 5 genomes (STM1520, KPN_01625, CKO_01551, Ent638_1998, b1530)
- marA (DNA-binding transcriptional activator MarA): 5 of 5 genomes (STM1519.S, KPN_01624, CKO_01552, Ent638_1997, b1531)
- marB (multiple antibiotic resistance protein): 5 of 5 genomes (STM1518, KPN_01623, CKO_01553, Ent638_1996, b1532)

Biological process: Antibiotic resistance
Effector: Salicylate; Tetracycline; Chloramphenicol
Regulator family: MarR
